SPIKE map: Apoptosis Anti-Apoptosis Network (part 1 of 2)

Organism: Homo sapiens

Apoptosis is a mode of cell death that plays an important role in both pathological and physiological processes. When cells exposed to a trigger (apoptotic stimulus), the apoptotic cascade starts. There are several proteins involved in cell survival, proliferation, and protection from apoptosis. When a cell is attacked by an apoptotic stimulus, the cell responds first by activating anti-apoptotic mechanisms, which may or may not be followed by apoptosis. Whether or not a cell undergoes proliferation, the survival, or apoptosis, appears to involve a balance between the two mechanisms. The most investigated is the role of the transcription factor NFkB, and its regulated proteins in protecting the cells from TNF-induced apoptosis. Lately also additional proteins that attenuate various apoptotic signals were identified (AKT proteins, STAT3, transforming growth factor-beta1, and others).

Compartments: SPIKE_cell

Species
- Active_STAT3: GeneID 6774
- Active_BIRC5: GeneID 332
- Active_BECN1: GeneID 8678
- Active_BIRC3: GeneID 330
- Active_TNFSF10: GeneID 8743
- Active_XIAP: GeneID 331
- Active_JUND: GeneID 3727
- Active_JUNB: GeneID 3726
- Active_MAP2K4: GeneID 6416
- Active_RIPK1: GeneID 8737
- Active_TP73: GeneID 7161
- Active_TRIM28: GeneID 10155
- Active_MAP3K5: GeneID 4217
- Active_MAP3K1: GeneID 4214
- Active_PDPK1: GeneID 5170
- Active_MDM2: GeneID 4193
- Active_MAP3K11: GeneID 4296
- Active_MIR155HG: GeneID 114614
- Active_UVRAG: GeneID 7405
- Active_AKT1: GeneID 207
- Active_BMF: GeneID 90427
- Active_PMAIP1: GeneID 5366
- Active_ATM: GeneID 472
- Active_DAPK1: GeneID 1612
- Active_MYC: GeneID 4609
- Active_MAPK14: GeneID 1432
- Active_MAPKAPK5: GeneID 8550
- Active_RELA: GeneID 5970
- Active_SH3GLB1: GeneID 51100
- Active_APAF1: GeneID 317
- Active_ERCC6: GeneID 2074
- Active_XAF1: GeneID 54739
- Active_DUSP1: GeneID 1843
- Active_DIABLO: GeneID 56616
- Active_TRAF2: GeneID 7186
- Active_BBC3: GeneID 27113
- Active_DDIT3: GeneID 1649
- Active_BCL2L11: GeneID 10018
- Active_BCL2A1: GeneID 597
- Active_BCL2: GeneID 596
- Active_NLRP1: GeneID 22861
- Active_BCL2L2: GeneID 599
- Active_BCL2L1: GeneID 598
- Active_BIRC2: GeneID 329
- Active_FOXO3: GeneID 2309
- Active_MCL1: GeneID 4170
- Active_CYCS: GeneID 54205
- Active_PLAC8: GeneID 51316
- Active_ITCH: GeneID 83737
- Active_CASP10: GeneID 843
- Active_CASP9: GeneID 842
- Active_CASP8: GeneID 841
- Active_E2F1: GeneID 1869
- Active_CASP7: GeneID 840
- Active_CASP12: GeneID 100506742
- Active_RAF1: GeneID 5894
- Active_PRKCA: GeneID 5578
- Active_TNF: GeneID 7124
- Active_FADD: GeneID 8772
- Active_CFLAR: GeneID 8837
- Active_BAD: GeneID 572
- Active_PTPN6: GeneID 5777
- Active_BAK1: GeneID 578
- Active_ERBB4: GeneID 2066
- Active_BID: GeneID 637
- Active_MAP2K3: GeneID 5606
- Active_HSPA1A: GeneID 3303
- Active_BAX: GeneID 581
- Active_MAP2K1: GeneID 5604
- Active_MAP2K7: GeneID 5609
- Active_TP63: GeneID 8626
- Active_RB1: GeneID 5925
- Active_CASP6: GeneID 839
- Active_TNFRSF1B: GeneID 7133
- Active_CASP3: GeneID 836
- Active_CASP2: GeneID 835
- Active_TNFRSF1A: GeneID 7132
- Active_PRKCZ: GeneID 5590
- Active_TNFAIP3: GeneID 7128
- Active_MIR504: GeneID 574507
- Active_MAPK3: GeneID 5595
- Active_SIRT1: GeneID 23411
- Active_MAPK1: GeneID 5594
- Active_BAG4: GeneID 9530
- Active_MAPK8: GeneID 5599
- Active_EGR1: GeneID 1958
- Active_EGFR: GeneID 1956
- Active_GSPT1: GeneID 2935
- Active_CDKN2A: GeneID 1029
- Active_CDKN1B: GeneID 1027
- Active_BNIP3: GeneID 664
- Active_HTRA2: GeneID 27429
- Active_TNFRSF10A: GeneID 8797
- Active_TNFRSF10D: GeneID 8793
- Active_TNFRSF10B: GeneID 8795
- Active_TNFRSF10C: GeneID 8794
- Active_MAPK8IP1: GeneID 9479
- Active_TRADD: GeneID 8717
- Active_PTEN: GeneID 5728
- Active_APIP: GeneID 51074
- Active_TP53: GeneID 7157
- Active_PIK3CA: GeneID 5290
- Active_FAS: GeneID 355
- Active_FASLG: GeneID 356
- Active_BIRC6: GeneID 57448
- Active_AIFM1: GeneID 9131
- Active_PARP1: GeneID 142
- Active_AKT2: GeneID 208
- Active_AKT3: GeneID 10000
- Active_NAIP: GeneID 4671
- Active_BIRC8: GeneID 112401
- Active_BIRC7: GeneID 79444
- Active_HRAS: GeneID 3265
- Active_NRAS: GeneID 4893
- Active_KRAS: GeneID 3845
- Active_BCL2L10: GeneID 10017
- Active_BIK: GeneID 638
- Active_HRK: GeneID 8739
- Active_BOK: GeneID 666
- Active_MAPK4: GeneID 5596
- Active_MAPK6: GeneID 5597
- Active_MAPK7: GeneID 5598
- Active_NFKBIA: GeneID 4792
- Active_NFKBIB: GeneID 4793
- Active_NFKBIE: GeneID 4794
- Active_NFKBIZ: GeneID 64332
- Active_NFKBID: GeneID 84807
- Active_MIR34A: GeneID 407040
- Active_MIR34C: GeneID 407042
- Active_MIR34B: GeneID 407041
- Active_MAPK9: GeneID 5601
- Active_MAPK10: GeneID 5602
- Active_SH3GLB1-BECN-UVRAG: symbol Active_BIF_1_BECLIN_1; GeneID 8678; GeneID 51100; GeneID 7405
- Active_UVRAG-BECN1-PIK3C3: symbol Active_UVRAG_BECN1_PIK3C3; GeneID 8678; GeneID 7405
- Active_Nuclear factor kappa-B: symbol Active_NFkB; GeneID 5970
- Active_Class I phosphoinositide-3-kinase: symbol Active_PI3K; GeneID 5290
- Active_DNA-PK: symbol Active_DNA_PK
- Active_HBXIP-survivin(birch5): symbol Active_HBXIP_survivin; GeneID 332
- Active_TNFR-Signalosome: symbol Active_TNFR_Signalosome; GeneID 8737; GeneID 7128; GeneID 8797; GeneID 7132
- Active_DISC (Primary complex) FADD, CASP8, CASP10: symbol Active_DISC; GeneID 8797; GeneID 8737; GeneID 8717; GeneID 7186; GeneID 7132
- Active_SMAD3-FOXOs: symbol Active_SMAD3_FOXOs
- Active_APAF1-CASP9 precursor: symbol Active_apoptosome; GeneID 22861; GeneID 54205; GeneID 317
- Active_IKK complex: symbol Active_IKK
- Active_RIP1, TRAF2, NEMO, FADD, TRADD, caspase-8 caspase-10: symbol Active_secondary_DISC; GeneID 8772; GeneID 841; GeneID 843
- Akt: GeneID 207; GeneID 208; GeneID 10000
- MAP2K4/MAP2K7: symbol MKK4_7; GeneID 5609; GeneID 6416
- Anti apoptotic: symbol BIRC; GeneID 57448; GeneID 332; GeneID 330; GeneID 329; GeneID 4671; GeneID 112401; GeneID 79444
- Ras GTPases: symbol Ras_GTPases; GeneID 3265; GeneID 4893; GeneID 3845
- IAP/Birc family: symbol IAP_fam; GeneID 4671; GeneID 329; GeneID 330; GeneID 331; GeneID 332; GeneID 57448; GeneID 79444; GeneID 112401
- BCL2 family (Anti-apoptotic): symbol BCL2_fam; GeneID 596; GeneID 598; GeneID 599; GeneID 4170; GeneID 597; GeneID 10017
- BH3 family: symbol BH3_fam; GeneID 637; GeneID 10018; GeneID 638; GeneID 572; GeneID 8739; GeneID 27113; GeneID 5366; GeneID 90427
- BAX family: symbol BAX_fam; GeneID 581; GeneID 578; GeneID 666
- mitogen-activated protein kinaseS (mapk) 1 & 3: symbol ERK1_2; GeneID 5594; GeneID 5595
- ERK - MAPKs: symbol ERK; GeneID 5596; GeneID 5597; GeneID 5598; GeneID WEB:0003740; GeneID 5594; GeneID 5595
- Inhibitoes of Nuclear factor kappa-B (NFkB): symbol IkB; GeneID 4792; GeneID 4793; GeneID 4794; GeneID 64332; GeneID 84807
- microRNA-34: symbol miR_34; GeneID 407040; GeneID 407042; GeneID 407041
- JNK1-3: symbol JNK; GeneID 5599; GeneID 5601; GeneID 5602
- NonActive_APAF1: GeneID 317
- NonActive_FADD: GeneID 8772
- NonActive_RIPK1: GeneID 8737
- NonActive_E2F1: GeneID 1869
- NonActive_BCL2L1: GeneID 598
- NonActive_CASP3: GeneID 836
- NonActive_TRAF2: GeneID 7186
- NonActive_MAP2K4: GeneID 6416
- NonActive_CASP9: GeneID 842
- NonActive_MAP2K7: GeneID 5609
- NonActive_TP63: GeneID 8626
- NonActive_MCL1: GeneID 4170
- NonActive_BCL2: GeneID 596
- NonActive_AKT1: GeneID 207
- NonActive_TRIM28: GeneID 10155
- NonActive_BAX: GeneID 581
- NonActive_TNFRSF1B: GeneID 7133
- NonActive_TNFRSF1A: GeneID 7132
- NonActive_BAK1: GeneID 578
- NonActive_PARP1: GeneID 142
- NonActive_MDM2: GeneID 4193
- NonActive_MAP3K5: GeneID 4217
- NonActive_UVRAG-BECN1-PIK3C3: symbol NonActive_UVRAG_BECN1_PIK3C3; GeneID 8678; GeneID 7405
- NonActive_CASP7: GeneID 840
- NonActive_BECN1: GeneID 8678
- NonActive_TP73: GeneID 7161
- NonActive_FAS: GeneID 355
- NonActive_MYC: GeneID 4609
- NonActive_MAP2K1: GeneID 5604
- NonActive_TNFRSF10D: GeneID 8793
- NonActive_TNFRSF10C: GeneID 8794
- NonActive_TNFRSF10B: GeneID 8795
- NonActive_TNFRSF10A: GeneID 8797
- NonActive_TRADD: GeneID 8717
- NonActive_TP53: GeneID 7157
- NonActive_Nuclear factor kappa-B: symbol NonActive_NFkB; GeneID 5970
- NonActive_DDIT3: GeneID 1649
- NonActive_XIAP: GeneID 331
- NonActive_MAPKAPK5: GeneID 8550
- NonActive_BAD: GeneID 572
- NonActive_BCL2A1: GeneID 597
- NonActive_BID: GeneID 637
- NonActive_CASP6: GeneID 839
- NonActive_RIP1, TRAF2, NEMO, FADD, TRADD, caspase-8 caspase-10: symbol NonActive_secondary_DISC; GeneID 8772; GeneID 841; GeneID 843
- NonActive_CASP8: GeneID 841
- NonActive_PTEN: GeneID 5728
- NonActive_DIABLO: GeneID 56616
- NonActive_MAPK3: GeneID 5595
- NonActive_DAPK1: GeneID 1612
- NonActive_MAPK1: GeneID 5594
- NonActive_IKK complex: symbol NonActive_IKK
- NonActive_BCL2L11: GeneID 10018
- NonActive_Class I phosphoinositide-3-kinase: symbol NonActive_PI3K; GeneID 5290
- NonActive_CYCS: GeneID 54205
- NonActive_HTRA2: GeneID 27429
- NonActive_BCL2L2: GeneID 599
- NonActive_MAPK14: GeneID 1432
- NonActive_JUND: GeneID 3727
- NonActive_MAP2K3: GeneID 5606
- NonActive_BMF: GeneID 90427
- NonActive_PDPK1: GeneID 5170
- NonActive_MAPK8: GeneID 5599
- NonActive_CDKN1B: GeneID 1027
- NonActive_APAF1-CASP9 precursor: symbol NonActive_apoptosome; GeneID 22861; GeneID 54205; GeneID 317
- NonActive_STAT3: GeneID 6774
- NonActive_AIFM1: GeneID 9131
- NonActive_CDKN2A: GeneID 1029
- NonActive_EGR1: GeneID 1958
- NonActive_MAPK4: GeneID 5596
- NonActive_MAPK6: GeneID 5597
- NonActive_MAPK7: GeneID 5598
- NonActive_RAF1: GeneID 5894
- NonActive_NAIP: GeneID 4671
- NonActive_BIRC2: GeneID 329
- NonActive_BIRC3: GeneID 330
- NonActive_BIRC5: GeneID 332
- NonActive_BIRC6: GeneID 57448
- NonActive_BIRC7: GeneID 79444
- NonActive_BIRC8: GeneID 112401
- NonActive_MAPK9: GeneID 5601
- NonActive_MAPK10: GeneID 5602
- NonActive_MAP3K11: GeneID 4296
- NonActive_AKT2: GeneID 208
- NonActive_AKT3: GeneID 10000
- NonActive_MAP3K1: GeneID 4214
- NonActive_NFKBIA: GeneID 4792
- NonActive_NFKBIB: GeneID 4793
- NonActive_NFKBIE: GeneID 4794
- NonActive_NFKBIZ: GeneID 64332
- NonActive_NFKBID: GeneID 84807
- mRNA_CDKN2A: GeneID 1029
- mRNA_PMAIP1: GeneID 5366
- mRNA_BBC3: GeneID 27113
- mRNA_BCL2L1: GeneID 598
- mRNA_FAS: GeneID 355
- mRNA_TP53: GeneID 7157
- mRNA_PTEN: GeneID 5728
- mRNA_APAF1: GeneID 317
- mRNA_BAX: GeneID 581
- mRNA_BCL2: GeneID 596
- mRNA_TP73: GeneID 7161
- mRNA_TP63: GeneID 8626
- mRNA_DAPK1: GeneID 1612
- mRNA_PIK3CA: GeneID 5290
- mRNA_CASP12: GeneID 100506742
- mRNA_BIRC3: GeneID 330
- mRNA_BIRC2: GeneID 329
- mRNA_DUSP1: GeneID 1843
- mRNA_FASLG: GeneID 356
- mRNA_TNF: GeneID 7124
- mRNA_BID: GeneID 637
- mRNA_PLAC8: GeneID 51316
- mRNA_BIRC5: GeneID 332
- mRNA_MIR34A: GeneID 407040
- mRNA_MIR34C: GeneID 407042
- mRNA_MIR34B: GeneID 407041

Reactions
1. SH3GLB1-BECN-UVRAG_containment: Active_BECN1 + Active_SH3GLB1 + Active_UVRAG <=> Active_SH3GLB1-BECN-UVRAG
2. UVRAG-BECN1-PIK3C3_containment: Active_BECN1 + Active_UVRAG <=> Active_UVRAG-BECN1-PIK3C3
3. Nuclear factor kappa-B_containment: Active_RELA <=> Active_Nuclear factor kappa-B
4. Class I phosphoinositide-3-kinase_containment: Active_PIK3CA <=> Active_Class I phosphoinositide-3-kinase
5. DNA-PK_containment: (nothing) => Active_DNA-PK
6. HBXIP-survivin(birch5)_containment: Active_BIRC5 <=> Active_HBXIP-survivin(birch5)
7. TNFR-Signalosome_containment: Active_RIPK1 + Active_TNFAIP3 + Active_TNFRSF10A + Active_TNFRSF1A <=> Active_TNFR-Signalosome
8. DISC (Primary complex) FADD, CASP8, CASP10_containment: Active_TNFRSF10A + Active_RIPK1 + Active_TRADD + Active_TRAF2 + Active_TNFRSF1A <=> Active_DISC (Primary complex) FADD, CASP8, CASP10
9. SMAD3-FOXOs_containment: (nothing) => Active_SMAD3-FOXOs
10. APAF1-CASP9 precursor_containment: Active_NLRP1 + Active_CYCS + Active_APAF1 <=> Active_APAF1-CASP9 precursor
11. IKK complex_containment: (nothing) => Active_IKK complex
12. RIP1, TRAF2, NEMO, FADD, TRADD, caspase-8 caspase-10_containment: Active_FADD + Active_CASP8 + Active_CASP10 <=> Active_RIP1, TRAF2, NEMO, FADD, TRADD, caspase-8 caspase-10
13. Regulation_of_CYCS_on_APAF1_using_Physical Interaction (conformational transition): NonActive_APAF1 => Active_APAF1
   catalyst: Active_CYCS
14. Regulation_of_MIR155HG_on_FADD_using_N/A: NonActive_FADD => Active_FADD
   inhibitor: Active_MIR155HG
15. Regulation_of_MIR155HG_on_RIPK1_using_N/A: NonActive_RIPK1 => Active_RIPK1
   inhibitor: Active_MIR155HG
16. Regulation_of_RB1_on_E2F1_using_Physical Interaction (conformational transition): NonActive_E2F1 => Active_E2F1
   inhibitor: Active_RB1
17. Regulation_of_BMF_on_BCL2L1_using_Physical Interaction (conformational transition): NonActive_BCL2L1 => Active_BCL2L1
   inhibitor: Active_BMF
18. Regulation_of_XIAP_on_CASP3_using_Ubiquitination (ubiquitination): NonActive_CASP3 => Active_CASP3
   inhibitor: Active_XIAP
19. Regulation_of_BIRC2_on_TRAF2_using_Ubiquitination (ubiquitination): NonActive_TRAF2 => Active_TRAF2
   inhibitor: Active_BIRC2
20. Regulation_of_BAX_on_APAF1_using_Other: NonActive_APAF1 => Active_APAF1
   catalyst: Active_BAX
21. Regulation_of_BIRC3_on_CASP3_using_Physical Interaction (conformational transition): NonActive_CASP3 => Active_CASP3
   inhibitor: Active_BIRC3
22. Regulation_of_MAP3K1_on_MAP2K4_using_Phosphorylation (phosphorylation): NonActive_MAP2K4 => Active_MAP2K4
   catalyst: Active_MAP3K1
23. Regulation_of_XIAP_on_CASP9_using_Physical Interaction (conformational transition): NonActive_CASP9 => Active_CASP9
   inhibitor: Active_XIAP
24. Regulation_of_MAP3K1_on_MAP2K7_using_Phosphorylation (phosphorylation): NonActive_MAP2K7 => Active_MAP2K7
   catalyst: Active_MAP3K1
25. Regulation_of_CASP8_on_TP63_using_Proteolytic Processing (degradation): NonActive_TP63 => Active_TP63
   catalyst: Active_CASP8
26. Regulation_of_BMF_on_MCL1_using_Physical Interaction (conformational transition): NonActive_MCL1 => Active_MCL1
   inhibitor: Active_BMF
27. Regulation_of_BMF_on_BCL2_using_Physical Interaction (conformational transition): NonActive_BCL2 => Active_BCL2
   inhibitor: Active_BMF
28. Regulation_of_ATM_on_AKT1_using_Phosphorylation (phosphorylation): NonActive_AKT1 => Active_AKT1
   catalyst: Active_ATM
29. Regulation_of_ATM_on_TRIM28_using_Phosphorylation (phosphorylation): NonActive_TRIM28 => Active_TRIM28
   catalyst: Active_ATM
30. Regulation_of_ATM_on_E2F1_using_Phosphorylation (phosphorylation): NonActive_E2F1 => Active_E2F1
   catalyst: Active_ATM
31. Regulation_of_MAPK8_on_BCL2_using_Other: NonActive_BCL2 => Active_BCL2
   inhibitor: Active_MAPK8
32. Regulation_of_BCL2L11_on_BAX_using_Other: NonActive_BAX => Active_BAX
   catalyst: Active_BCL2L11
33. Regulation_of_TNF_on_TNFRSF1B_using_Physical Interaction (conformational transition): NonActive_TNFRSF1B => Active_TNFRSF1B
   catalyst: Active_TNF
34. Regulation_of_BAG4_on_TNFRSF1A_using_Physical Interaction (conformational transition): NonActive_TNFRSF1A => Active_TNFRSF1A
   inhibitor: Active_BAG4
35. Regulation_of_BCL2L2_on_BAK1_using_Physical Interaction (conformational transition): NonActive_BAK1 => Active_BAK1
   inhibitor: Active_BCL2L2
36. Regulation_of_CASP7_on_PARP1_using_Proteolytic Processing (degradation): NonActive_PARP1 => Active_PARP1
   inhibitor: Active_CASP7
37. Regulation_of_BCL2L2_on_BAX_using_Physical Interaction (conformational transition): NonActive_BAX => Active_BAX
   inhibitor: Active_BCL2L2
38. Regulation_of_AKT1_on_MDM2_using_Phosphorylation (phosphorylation): NonActive_MDM2 => Active_MDM2
   catalyst: Active_AKT1
39. Regulation_of_TRAF2_on_MAP3K5_using_Physical Interaction (conformational transition): NonActive_MAP3K5 => Active_MAP3K5
   catalyst: Active_TRAF2
40. Regulation_of_BCL2_on_UVRAG-BECN1-PIK3C3_using_Physical Interaction (conformational transition): NonActive_UVRAG-BECN1-PIK3C3 => Active_UVRAG-BECN1-PIK3C3
   inhibitor: Active_BCL2
41. Regulation_of_BIRC6_on_CASP7_using_Physical Interaction (conformational transition): NonActive_CASP7 => Active_CASP7
   inhibitor: Active_BIRC6
42. Regulation_of_BCL2_on_BECN1_using_Physical Interaction (conformational transition): NonActive_BECN1 => Active_BECN1
   inhibitor: Active_BCL2
43. Regulation_of_UVRAG_on_BECN1_using_Physical Interaction (conformational transition): NonActive_BECN1 => Active_BECN1
   catalyst: Active_UVRAG
44. Regulation_of_ITCH_on_TP73_using_Ubiquitination (ubiquitination): NonActive_TP73 => Active_TP73
   inhibitor: Active_ITCH
45. Regulation_of_XIAP_on_CASP7_using_Physical Interaction (conformational transition): NonActive_CASP7 => Active_CASP7
   inhibitor: Active_XIAP
46. Regulation_of_FAS_on_FADD_using_Physical Interaction (conformational transition): NonActive_FADD => Active_FADD
   catalyst: Active_FAS
47. Regulation_of_FASLG_on_FAS_using_Physical Interaction (conformational transition): NonActive_FAS => Active_FAS
   catalyst: Active_FASLG
48. Regulation_of_CDKN2A_on_MYC_using_Physical Interaction (conformational transition): NonActive_MYC => Active_MYC
   inhibitor: Active_CDKN2A
49. Regulation_of_MAPK1_on_CASP9_using_Phosphorylation (phosphorylation): NonActive_CASP9 => Active_CASP9
   inhibitor: Active_MAPK1
50. Regulation_of_RAF1_on_MAP2K1_using_Phosphorylation (phosphorylation): NonActive_MAP2K1 => Active_MAP2K1
   catalyst: Active_RAF1
51. Regulation_of_TNFSF10_on_TNFRSF10D_using_Physical Interaction (conformational transition): NonActive_TNFRSF10D => Active_TNFRSF10D
   catalyst: Active_TNFSF10
52. Regulation_of_EGFR_on_MAP2K1_using_Phosphorylation (phosphorylation): NonActive_MAP2K1 => Active_MAP2K1
   catalyst: Active_EGFR
53. Regulation_of_TNFSF10_on_TNFRSF10C_using_Physical Interaction (conformational transition): NonActive_TNFRSF10C => Active_TNFRSF10C
   catalyst: Active_TNFSF10
54. Regulation_of_TNFSF10_on_TNFRSF10B_using_Physical Interaction (conformational transition): NonActive_TNFRSF10B => Active_TNFRSF10B
   catalyst: Active_TNFSF10
55. Regulation_of_TNFSF10_on_TNFRSF10A_using_Physical Interaction (conformational transition): NonActive_TNFRSF10A => Active_TNFRSF10A
   catalyst: Active_TNFSF10
56. Regulation_of_TNFRSF1A_on_RIPK1_using_Physical Interaction (conformational transition): NonActive_RIPK1 => Active_RIPK1
   catalyst: Active_TNFRSF1A
57. Regulation_of_TNFRSF1A_on_TRADD_using_Physical Interaction (conformational transition): NonActive_TRADD => Active_TRADD
   catalyst: Active_TNFRSF1A
58. Regulation_of_MDM2_on_TP53_using_Physical Interaction (conformational transition): NonActive_TP53 => Active_TP53
   inhibitor: Active_MDM2
59. Regulation_of_ATM_on_TP53_using_Phosphorylation (phosphorylation): NonActive_TP53 => Active_TP53
   catalyst: Active_ATM
60. Regulation_of_DNA-PK_on_NFkB_using_Phosphorylation (phosphorylation): NonActive_Nuclear factor kappa-B => Active_Nuclear factor kappa-B
   catalyst: Active_DNA-PK
61. Regulation_of_TRADD_on_FADD_using_Physical Interaction (conformational transition): NonActive_FADD => Active_FADD
   catalyst: Active_TRADD
62. Regulation_of_TRADD_on_TRAF2_using_Physical Interaction (conformational transition): NonActive_TRAF2 => Active_TRAF2
   catalyst: Active_TRADD
63. Regulation_of_TNF_on_TNFRSF1A_using_Physical Interaction (conformational transition): NonActive_TNFRSF1A => Active_TNFRSF1A
   catalyst: Active_TNF
64. Regulation_of_BIRC2_on_CASP9_using_Physical Interaction (conformational transition): NonActive_CASP9 => Active_CASP9
   inhibitor: Active_BIRC2
65. Regulation_of_BIRC2_on_CASP3_using_Physical Interaction (conformational transition): NonActive_CASP3 => Active_CASP3
   inhibitor: Active_BIRC2
66. Regulation_of_MAPK14_on_DDIT3_using_Phosphorylation (phosphorylation): NonActive_DDIT3 => Active_DDIT3
   catalyst: Active_MAPK14
67. Regulation_of_XAF1_on_XIAP_using_Physical Interaction (conformational transition): NonActive_XIAP => Active_XIAP
   inhibitor: Active_XAF1
68. Regulation_of_MAPK14_on_MAPKAPK5_using_Phosphorylation (phosphorylation): NonActive_MAPKAPK5 => Active_MAPKAPK5
   catalyst: Active_MAPK14
69. Regulation_of_MAPKAPK5_on_TP53_using_Phosphorylation (phosphorylation): NonActive_TP53 => Active_TP53
   catalyst: Active_MAPKAPK5
70. Regulation_of_AKT1_on_BAD_using_Phosphorylation (phosphorylation): NonActive_BAD => Active_BAD
   inhibitor: Active_AKT1
71. Regulation_of_AKT1_on_CASP9_using_Phosphorylation (phosphorylation): NonActive_CASP9 => Active_CASP9
   inhibitor: Active_AKT1
72. Regulation_of_BCL2L11_on_BCL2A1_using_Physical Interaction (conformational transition): NonActive_BCL2A1 => Active_BCL2A1
   inhibitor: Active_BCL2L11
73. Regulation_of_BBC3_on_BCL2_using_Physical Interaction (conformational transition): NonActive_BCL2 => Active_BCL2
   inhibitor: Active_BBC3
74. Regulation_of_CASP12_on_CASP9_using_Other: NonActive_CASP9 => Active_CASP9
   catalyst: Active_CASP12
75. Regulation_of_ERCC6_on_TP53_using_Physical Interaction (conformational transition): NonActive_TP53 => Active_TP53
   inhibitor: Active_ERCC6
76. Regulation_of_ERBB4_on_MDM2_using_Phosphorylation (phosphorylation): NonActive_MDM2 => Active_MDM2
   inhibitor: Active_ERBB4
77. Regulation_of_PTEN_on_AKT1_using_Indirect: NonActive_AKT1 => Active_AKT1
   inhibitor: Active_PTEN
78. Regulation_of_MAPK8_on_BID_using_N/A: NonActive_BID => Active_BID
   catalyst: Active_MAPK8
79. Regulation_of_PMAIP1_on_BCL2_using_Physical Interaction (conformational transition): NonActive_BCL2 => Active_BCL2
   inhibitor: Active_PMAIP1
80. Regulation_of_PMAIP1_on_BCL2L1_using_Physical Interaction (conformational transition): NonActive_BCL2L1 => Active_BCL2L1
   inhibitor: Active_PMAIP1
81. Regulation_of_PMAIP1_on_BAX_using_Physical Interaction (conformational transition): NonActive_BAX => Active_BAX
   catalyst: Active_PMAIP1
82. Regulation_of_SH3GLB1_on_BAX_using_Physical Interaction (conformational transition): NonActive_BAX => Active_BAX
   catalyst: Active_SH3GLB1
83. Regulation_of_CASP8_on_CASP6_using_Other: NonActive_CASP6 => Active_CASP6
   catalyst: Active_CASP8
84. Regulation_of_SH3GLB1_on_BAK1_using_Physical Interaction (conformational transition): NonActive_BAK1 => Active_BAK1
   catalyst: Active_SH3GLB1
85. Regulation_of_BBC3_on_BCL2A1_using_Physical Interaction (conformational transition): NonActive_BCL2A1 => Active_BCL2A1
   inhibitor: Active_BBC3
86. Regulation_of_CDKN2A_on_MDM2_using_Physical Interaction (conformational transition): NonActive_MDM2 => Active_MDM2
   inhibitor: Active_CDKN2A
87. Regulation_of_BBC3_on_BAX_using_Physical Interaction (conformational transition): NonActive_BAX => Active_BAX
   catalyst: Active_BBC3
88. Regulation_of_DISC_on_secondary DISC_using_Physical Interaction (conformational transition): NonActive_RIP1, TRAF2, NEMO, FADD, TRADD, caspase-8 caspase-10 => Active_RIP1, TRAF2, NEMO, FADD, TRADD, caspase-8 caspase-10
   catalyst: Active_DISC (Primary complex) FADD, CASP8, CASP10
89. Regulation_of_PMAIP1_on_BCL2A1_using_Physical Interaction (conformational transition): NonActive_BCL2A1 => Active_BCL2A1
   inhibitor: Active_PMAIP1
90. Regulation_of_PRKCZ_on_FADD_using_Phosphorylation (phosphorylation): NonActive_FADD => Active_FADD
   inhibitor: Active_PRKCZ
91. Regulation_of_DAPK1_on_BECN1_using_Phosphorylation (phosphorylation): NonActive_BECN1 => Active_BECN1
   catalyst: Active_DAPK1
92. Regulation_of_CFLAR_on_CASP8_using_Physical Interaction (conformational transition): NonActive_CASP8 => Active_CASP8
   inhibitor: Active_CFLAR
93. Regulation_of_RELA_on_PTEN_using_Indirect: NonActive_PTEN => Active_PTEN
   inhibitor: Active_RELA
94. Regulation_of_PTEN_on_NFkB_using_Indirect: NonActive_Nuclear factor kappa-B => Active_Nuclear factor kappa-B
   inhibitor: Active_PTEN
95. Regulation_of_BAX_on_DIABLO_using_Indirect: NonActive_DIABLO => Active_DIABLO
   catalyst: Active_BAX
96. Regulation_of_CASP12_on_CASP7_using_Other: NonActive_CASP7 => Active_CASP7
   catalyst: Active_CASP12
97. Regulation_of_MAP2K1_on_MAPK3_using_Phosphorylation (phosphorylation): NonActive_MAPK3 => Active_MAPK3
   catalyst: Active_MAP2K1
98. Regulation_of_SIRT1_on_TP53_using_Deacetylation: NonActive_TP53 => Active_TP53
   inhibitor: Active_SIRT1
99. Regulation_of_MAPK1_on_DAPK1_using_Phosphorylation (phosphorylation): NonActive_DAPK1 => Active_DAPK1
   catalyst: Active_MAPK1
100. Regulation_of_APIP_on_APAF1_using_Physical Interaction (conformational transition): NonActive_APAF1 => Active_APAF1
   inhibitor: Active_APIP